MNXR134638: (+)-Pulegone reductase

Reaction: (R)-pulegone (MNXM727904) = (2R,5R)-isomenthone (MNXM733362)
Not balanced or not checked.
Compounds:
- (R)-pulegone (MNXM727904; chebi:35596), C10H16O, charge 0, SMILES CC(C)=C1CC[C@@H](C)CC1=O
- (2R,5R)-isomenthone (MNXM733362; chebi:36492), C10H18O, charge 0, SMILES CC(C)[C@H]1CC[C@@H](C)CC1=O
EC numbers: 1.3.1.81 ((+)-pulegone reductase)

The same reaction in each source database:
- ModelSEED rxn04282 ((+)-Pulegone reductase; (+)-pulegone reductase; (-)-menthone:NADP+ oxidoreductase; R06420): 2 H+ + Pulegone = (+)-Isomenthone
